EC 2.1.1.370: [histone H3]-lysine(4) N-dimethyltransferase

Class: Transferases (EC 2.-.-.-) > Transferring one-carbon groups (EC 2.1.-.-) > Methyltransferases (EC 2.1.1.-)
Reaction catalysed:
- L-lysyl(4)-[histone H3] + 2 S-adenosyl-L-methionine = N(6),N(6)-dimethyl-L-lysyl(4)-[histone H3] + 2 S-adenosyl-L-homocysteine + 2 H(+)
Rhea reactions: L-lysyl(4)-[histone H3] + 2 S-adenosyl-L-methionine = N(6),N(6)-dimethyl-L-lysyl(4)-[histone H3] + 2 S-adenosyl-L-homocysteine + 2 H(+) (RHEA:64448)
Comments:
- This entry describes enzymes that successively methylate the L-lysine(4) residue of histone H3 (H3K4) twice, ultimately generating a dimethylated form.
- These modifications influence the binding of chromatin-associated proteins.The human NSD3 protein also catalyzes the activity of EC 2.1.1.371. cf. EC 2.1.1.354 and EC 2.1.1.364.

Swiss-Prot proteins (2 in 2 organisms):
- Homo sapiens (Human): NSD3 (Q9BZ95)
- Mus musculus (Mouse): Nsd3 (Q6P2L6)
